A lipid-related gene of Saccharomyces cerevisiae S288c (LIPID MAPS Proteome Database).

Subcellular Location: Membrane {ECO:0000305}; Multi-pass membrane protein {ECO:0000305}.
Reactome pathways: SLC-mediated transmembrane transport; Transmembrane transport of small molecules; Transport of vitamins, nucleosides, and related molecules
GO function: acetyl-CoA transporter activity (IEA)
GO component: integral component of membrane (IEA)
Domains: Acetyl-coenzyme A transporter 1

Together, these records describe YBR219C, hypothetical protein (Saccharomyces cerevisiae S288c).